monepantel
Capra hircus, Comparative Toxicogenomics Database, MeSH C533978

Interactions in context:
- monepantel inhibits the reaction [ABCG2 protein results in increased transport of bisbenzimide ethoxide trihydrochloride] (PMID 24389113)

Effects on cell and tissue processes:
- monepantel inhibits the reaction [ABCG2 protein affects positive regulation of transport], in Madin Darby Canine Kidney Cells (PMID 24389113)
